PLCG1, GNAQ

Organism: Homo sapiens

Subunits:
1-phosphatidylinositol 4,5-bisphosphate phosphodiesterase gamma-1 (PLCG1, UniProt P19174), EC 3.1.4.11. Mediates the production of the second messenger molecules diacylglycerol (DAG) and inositol 1,4,5-trisphosphate (IP3). Plays an important role in the regulation of intracellular signaling cascades. Becomes activated in response to ligand-mediated activation of receptor-type tyrosine kinases, such as PDGFRA, PDGFRB, FGFR1, FGFR2, FGFR3 and FGFR4. Plays a role in actin reorganization and cell migration.
Guanine nucleotide-binding protein G(q) subunit alpha (GNAQ, UniProt P50148). Guanine nucleotide-binding proteins (G proteins) are involved as modulators or transducers in various transmembrane signaling systems

Regulation:
C-X-C chemokine receptor type 4 activates (+) [PIP2:PLCG1, GNAQ]
[PIP2:PLCG1, GNAQ] activates (+) IP3